phospholipase A2 (prokaryotic/fungal) (EC 3.1.1.4): catalytic mechanism

The secreted phospholipase A2 (PLA2) from Streptomyces violaceoruber is the first identified prokaryotic PLA2. This Ca II dependent, lipolytic enzyme hydrolyses the 2-acyl ester bonds of 1,2-diacylglycero-3-phospholipids. The very high catalytic activities of secreted PLA2's relative to the aggregated substrates when compared to the monomeric substrates is due to interfacial activation.
Reference protein: Q6UV28
Reaction: 1,2-diacyl-sn-glycero-3-phosphocholine (CHEBI:57643) + water (CHEBI:15377) => hydron (CHEBI:15378) + fatty acid anion (CHEBI:28868) + 1-O-acyl-sn-glycero-3-phosphocholine (CHEBI:58168)

Mechanism proposal 1 (rating 3 of 3): Prokaryotic PLA2 is Ca II dependent and catalyses the hydrolysis of the 2-acyl ester bonds of 1,2-diacylglycero-3-phospholipids. According to the enzyme model of interfacial activation, the conformational change in PLA2 induced by phospholipid binding optimises the active site and enhances catalysis in the enzyme. A catalytic dyad is formed between His 93 and Asp 114, and the hydrogen bonding network extends from these catalytic residues to the C-terminal region. His 93 is hydrogen bonded to Wat 260 via the His N-delta-1 atom. His 93 abstracts a proton from this water molecule, activating it towards nucleophilic attack of the carbonyl carbon of the substrate. Asp 114, which forms a hydrogen bond with His 93 Ne2 neutralises the positive charge of His 93 created by the ester bond cleavage during catalysis. The calcium binding site is formed by Asp 94 carboxylate, Asp 72 carboxylate, Leu 73 carbonyl oxygen and three water molecules. The Ca II is neccessary for enzymatic activity and helps to stabilise the His 93.
Step 1. The His93 and Asp114 dyad activates a water molecule which performs a nucleophilic attack on the ester carbonyl carbon. This results in an oxyanion intermediate forming which is stabilized by the calcium ion- the oxyanion becomes ligated to the calcium in the place of one of the water molecules.
Step 2. The tetrahedral intermediate collapses with His93 protonating the leaving group- generating the products.
Chemical components: bimolecular nucleophilic addition, overall product formed, unimolecular elimination by the conjugate base, coordination to a metal ion, overall reactant used, decoordination from a metal ion, proton transfer
References: Atomic resolution structure of prokaryotic phospholipase A2: Analysis of internal motion and implication for a catalytic mechanism (PMID:12696056); A Novel Prokaryotic Phospholipase A2. CHARACTERIZATION, GENE CLONING, AND SOLUTION STRUCTURE (PMID:11897786); The crystal structure of prokaryotic phospholipase A2. (PMID:11897785)

Catalytic residues:
- Asp72 (Asp43 in PDB 1it4 chain A, CATH 1.20.90.10): metal ligand
- Asp94 (Asp65 in PDB 1it4 chain A, CATH 1.20.90.10): metal ligand
- Leu73 (Leu44 in PDB 1it4 chain A, CATH 1.20.90.10), main-N: metal ligand
- His93 (His64 in PDB 1it4 chain A, CATH 1.20.90.10): electrostatic stabiliser, proton acceptor, proton donor
- Asp114 (Asp85 in PDB 1it4 chain A, CATH 1.20.90.10): electrostatic stabiliser, increase basicity
